# Putative dehydrogenase (SGR_1277, UniProt B1VVC2)

Organism: not recorded

## Reactions catalysed
Inositol + NAD <=> scyllo-Inosose + NADH + Hydrogen Ion